TRIM29: innate immunity interactions
Curated in InnateDB. Organism: Homo sapiens.

- GCC1 interacts with TRIM29 (physical association). pull down, T cell, embryonic kidney cell line, PMID 16189514; affinity chromatography technology, PMID 16189514
- TRIM23 interacts with TRIM29 (physical association). two hybrid, PMID 25416956
- ZSCAN20 interacts with TRIM29 (physical association). anti tag coimmunoprecipitation, epithelial cell, embryonic kidney cell line, PMID 26186194